RHEA:16929: ornithine N-benzoyltransferase

Enzyme classification: EC 2.3.1.127, ornithine N-benzoyltransferase
Equation: 2 benzoyl-CoA + L-ornithine = N(2),N(5)-dibenzoyl-L-ornithine + 2 CoA + 2 H(+)
Participants:
- 2 x benzoyl-CoA [benzoyl-CoA(4−)]: CHEBI:57369; formula C28H36N7O17P3S, charge -4; SMILES CC(C)(COP(=O)([O-])OP(=O)([O-])OC[C@H]1O[C@@H](n2cnc3c(N)ncnc32)[C@H](O)[C@@H]1OP(=O)([O-])[O-])[C@@H](O)C(=O)NCCC(=O)NCCSC(=O)c1ccccc1
- L-ornithine [L-ornithinium(1+)]: CHEBI:46911; formula C5H13N2O2, charge 1; SMILES [NH3+]CCC[C@H]([NH3+])C(=O)[O-]
- N(2),N(5)-dibenzoyl-L-ornithine [N2,N5-dibenzoyl-L-ornithinate]: CHEBI:57722; formula C19H19N2O4, charge -1; SMILES O=C(NCCC[C@H](NC(=O)c1ccccc1)C(=O)[O-])c1ccccc1
- 2 x CoA [coenzyme A(4−)]: CHEBI:57287; formula C21H32N7O16P3S, charge -4; SMILES CC(C)(COP(=O)([O-])OP(=O)([O-])OC[C@H]1O[C@@H](n2cnc3c(N)ncnc32)[C@H](O)[C@@H]1OP(=O)([O-])[O-])[C@@H](O)C(=O)NCCC(=O)NCCS
- 2 x H(+) [hydron]: CHEBI:15378; formula H, charge 1; SMILES [H+]
Reaction SMILES (left to right): CC(C)(COP(=O)([O-])OP(=O)([O-])OC[C@H]1O[C@@H](N2C=NC3=C2N=CN=C3N)[C@H](O)[C@@H]1OP(=O)([O-])[O-])[C@@H](O)C(=O)NCCC(=O)NCCSC(=O)C1=CC=CC=C1.CC(C)(COP(=O)([O-])OP(=O)([O-])OC[C@H]1O[C@@H](N2C=NC3=C2N=CN=C3N)[C@H](O)[C@@H]1OP(=O)([O-])[O-])[C@@H](O)C(=O)NCCC(=O)NCCSC(=O)C1=CC=CC=C1.[NH3+]CCC[C@H]([NH3+])C(=O)[O-]>>O=C(NCCC[C@H](NC(=O)C1=CC=CC=C1)C(=O)[O-])C1=CC=CC=C1.CC(C)(COP(=O)([O-])OP(=O)([O-])OC[C@H]1O[C@@H](N2C=NC3=C2N=CN=C3N)[C@H](O)[C@@H]1OP(=O)([O-])[O-])[C@@H](O)C(=O)NCCC(=O)NCCS.CC(C)(COP(=O)([O-])OP(=O)([O-])OC[C@H]1O[C@@H](N2C=NC3=C2N=CN=C3N)[C@H](O)[C@@H]1OP(=O)([O-])[O-])[C@@H](O)C(=O)NCCC(=O)NCCS.[H+].[H+]
Status: approved, chemically balanced.
Gene Ontology function: GO:0050156 ornithine N-benzoyltransferase activity
Cross-references: MetaCyc ORNITHINE-N-BENZOYLTRANSFERASE-RXN; KEGG R00664
Comment: Published in: Seymour, M.A., Millburn, P. and Tait, G.H. Renal biosynthesis of ornithuric acid in quail. Biochem. Soc. Trans. 15 (1987) 1108–1109.
